Reaction: N-Acetyl-5-hydroxylysine (MNXM1099992) + CoA (MNXM727276) = acetyl-CoA (MNXM1104266) + (5R)-5-hydroxy-L-lysine (MNXM730023)
Not balanced or not checked.

The same reaction in each source database:
- SABIO-RK: Acetyl-CoA + 5-Hydroxy-L-lysine = Coenzyme A + N-Acetyl-5-hydroxylysine

Names: phosphinothricin acetyltransferase
EC numbers: 2.3.1.183 (phosphinothricin acetyltransferase)
Source identifiers: SABIO-RK 14706
MetaNetX MNXR172540
